iSSON_1240: genome-scale metabolic model of Shigella sonnei Ss046
A model in the BiGG Models knowledgebase.

The model has 2693 reactions, 1936 metabolites and 1239 genes. Metabolites by compartment: cytosol 1078, periplasm 473, extracellular space 385.

Subsystems (reactions, genes):
- Extracellular exchange: 384, 0
- Transport, Inner Membrane: 307, 206
- Transport, Outer Membrane Porin: 271, 5
- Glycerophospholipid Metabolism: 246, 24
- Cofactor and Prosthetic Group Biosynthesis: 223, 177
- Alternate Carbon Metabolism: 171, 139
- Nucleotide Salvage Pathway: 137, 75
- Cell Envelope Biosynthesis: 131, 47
- Inorganic Ion Transport and Metabolism: 117, 79
- Lipopolysaccharide Biosynthesis / Recycling: 56, 43
- Membrane Lipid Metabolism: 52, 15
- Oxidative Phosphorylation: 50, 88
- Transport, Outer Membrane: 47, 25
- Arginine and Proline Metabolism: 39, 39
- Murein Recycling: 38, 29
- Purine and Pyrimidine Biosynthesis: 26, 22
- Unassigned: 23, 30
- Tyrosine, Tryptophan, and Phenylalanine Metabolism: 22, 23
- tRNA Charging: 22, 23
- Glycolysis/Gluconeogenesis: 22, 30
- Threonine and Lysine Metabolism: 19, 19
- Transport Outer Membrane Porin: 19, 5
- Valine, Leucine, and Isoleucine Metabolism: 15, 14
- Murein Biosynthesis: 15, 9
- Transport: 15, 14
- Cysteine Metabolism: 14, 24
- Citric Acid Cycle: 14, 21
- Methionine Metabolism: 14, 13
- Glycine and Serine Metabolism: 14, 13
- Pentose Phosphate Pathway: 12, 12
- Pyruvate Metabolism: 10, 19
- Histidine Metabolism: 10, 9
- Reactions with no subsystem: 10, 10
- Methylglyoxal Metabolism: 9, 8
- Alanine and Aspartate Metabolism: 9, 12
- 4 hydroxyphenylacetate catabolism: 9, 8
- Nitrogen Metabolism: 8, 13
- Folate Metabolism: 8, 9
- Anaplerotic Reactions: 8, 9
- Exchange: 8, 5
- Transport; Inner Membrane: 8, 0
- Lipopolysaccharide Biosynthesis,  Recycling: 8, 4
- Intracellular demand: 7, 0
- Glutamate Metabolism: 6, 10
- Transport Inner Membrane: 6, 3
- Aromatic Acid Breakdown: 5, 9
- Biomass and maintenance functions: 4, 2
- Glyoxylate Metabolism: 4, 4
- Lysine Metabolism: 3, 3
- penicillin breakdown: 3, 5
- 1 2 Propanediol Catabolism: 2, 2
- Lipopolysaccharide Biosynthesis Recycling: 2, 6
- Alternate Carbon metabolism: 1, 2
- Histidine metabolism: 1, 0
- Transport Outer Membrane: 1, 5
- Tyrosine metabolism: 1, 1
- Translation: 1, 1
- Tryptophan metabolism: 1, 1
- Benzoate degradation: 1, 1
- Alternate Carbon source: 1, 1
- Glycerolipid Metabolism: 1, 3
- purine metabolism: 1, 1
- Intracellular source/sink: 1, 0

Biomass reaction E. coli biomass objective function (iJO1366) - WT - with 53.95 GAM estimate: 0.000223 10-Formyltetrahydrofolate [cytosol] + 0.000223 2-Demethylmenaquinol 8 [cytosol] + 2.5e-05 [2Fe-2S] iron-sulfur cluster [cytosol] + 0.000248 [4Fe-4S] iron-sulfur cluster [cytosol] + 0.000223 5-Methyltetrahydrofolate [cytosol] + 0.000279 Acetyl-CoA [cytosol] + 0.000223 Adenosylcobalamin [cytosol] + 0.499149 L-Alanine [cytosol] + 0.000223 S-Adenosyl-L-methionine [cytosol] + 0.28742 L-Arginine [cytosol] + 0.234232 L-Asparagine [cytosol] + 0.234232 L-Aspartate [cytosol] + 54.12 ATP [cytosol] + 0.000116 Bis-molybdopterin guanine dinucleotide [cytosol] + 2e-06 Biotin [cytosol] + 0.004952 Calcium [cytosol] + 0.000223 Chorismate [cytosol] + 0.004952 Chloride [cytosol] + 0.002944 Cardiolipin (tetrahexadecanoyl, n-C16:0) [periplasm] + 0.00229 Cardiolipin (tetrahexadec-9-enoyl, n-C16:1) [periplasm] + 0.00118 Cardiolipin (tetraoctadec-11-enoyl, n-C18:1) [periplasm] + 0.000168 Coenzyme A [cytosol] + 2.4e-05 Co2+ [cytosol] + 0.008151 Core oligosaccharide lipid A [extracellular space] + 0.129799 CTP [cytosol] + 0.000674 Copper [cytosol] + 0.088988 L-Cysteine [cytosol] + 0.024805 DATP [cytosol] + 0.025612 DCTP [cytosol] + 0.025612 DGTP [cytosol] + 0.024805 DTTP [cytosol] + 0.000223 Enterochelin [cytosol] + 0.000223 Flavin adenine dinucleotide oxidized [cytosol] + 0.006388 Fe2+ [cytosol] + 0.007428 Iron (Fe3+) [cytosol] + 0.255712 L-Glutamine [cytosol] + 0.255712 L-Glutamate [cytosol] + 0.595297 Glycine [cytosol] + 0.154187 Glycogen [cytosol] + 0.000223 Reduced glutathione [cytosol] + 0.209121 GTP [cytosol] + 48.7529 H2O [cytosol] + 0.000223 Heme O [cytosol] + 0.092056 L-Histidine [cytosol] + 0.282306 L-Isoleucine [cytosol] + 0.18569 Potassium [cytosol] + 0.437778 L-Leucine [cytosol] + 3e-06 Lipoate (protein bound) [cytosol] + 0.333448 L-Lysine [cytosol] + 3.1e-05 Malonyl CoA [cytosol] + 0.149336 L-Methionine [cytosol] + 0.008253 Magnesium [cytosol] + 0.000223 5,10-Methylenetetrahydrofolate [cytosol] + 0.000658 Manganese [cytosol] + 7e-06 Molybdate [cytosol] + 7e-06 Molybdopterin cytosine dinucleotide [cytosol] + 7e-06 Molybdopterin guanine dinucleotide [cytosol] + 0.000223 Menaquinol 8 [cytosol] + 0.001345 Two linked disacharide tripeptide murein units (uncrosslinked, middle of chain) [periplasm] + 0.000605 Two disacharide linked murein units, tripeptide crosslinked tetrapeptide (A2pm->D-ala) (middle of chain) [periplasm] + 0.005381 Two linked disacharide tetrapeptide murein units (uncrosslinked, middle of chain) [periplasm] + 0.005448 Two disacharide linked murein units, tetrapeptide corsslinked tetrapeptide (A2pm->D-ala) (middle of chain) [periplasm] + 0.000673 Three disacharide linked murein units (tetrapeptide crosslinked tetrapeptide (A2pm->D-ala) & tetrapeptide corsslinked tetrapeptide (A2pm->D-ala)) (middle of chain) [periplasm] + 0.001787 Nicotinamide adenine dinucleotide [cytosol] + 4.5e-05 Nicotinamide adenine dinucleotide - reduced [cytosol] + 0.000112 Nicotinamide adenine dinucleotide phosphate [cytosol] + 0.000335 Nicotinamide adenine dinucleotide phosphate - reduced [cytosol] + 0.012379 Ammonium [cytosol] + 0.000307 Nickel [cytosol] + 0.012366 Phosphatidylethanolamine (dihexadecanoyl, n-C16:0) [cytosol] + 0.031798 Phosphatidylethanolamine (dihexadecanoyl, n-C16:0) [periplasm] + 0.009618 Phosphatidylethanolamine (dihexadec-9enoyl, n-C16:1) [cytosol] + 0.024732 Phosphatidylethanolamine (dihexadec-9enoyl, n-C16:1) [periplasm] + 0.004957 Phosphatidylethanolamine (dioctadec-11-enoyl, n-C18:1) [cytosol] + 0.012747 Phosphatidylethanolamine (dioctadec-11-enoyl, n-C18:1) [periplasm] + 0.005707 Phosphatidylglycerol (dihexadecanoyl, n-C16:0) [cytosol] + 0.004892 Phosphatidylglycerol (dihexadecanoyl, n-C16:0) [periplasm] + 0.004439 Phosphatidylglycerol (dihexadec-9-enoyl, n-C16:1) [cytosol] + 0.003805 Phosphatidylglycerol (dihexadec-9-enoyl, n-C16:1) [periplasm] + 0.002288 Phosphatidylglycerol (dioctadec-11-enoyl, n-C18:1) [cytosol] + 0.001961 Phosphatidylglycerol (dioctadec-11-enoyl, n-C18:1) [periplasm] + 0.180021 L-Phenylalanine [cytosol] + 0.000223 Protoheme [cytosol] + 0.214798 L-Proline [cytosol] + 0.03327 Putrescine [cytosol] + 0.000223 Pyridoxal 5'-phosphate [cytosol] + 0.000223 Ubiquinol-8 [cytosol] + 0.000223 Riboflavin [cytosol] + 0.209684 L-Serine [cytosol] + 0.000223 Siroheme [cytosol] + 0.004126 Sulfate [cytosol] + 0.006744 Spermidine [cytosol] + 9.8e-05 Succinyl-CoA [cytosol] + 0.000223 5,6,7,8-Tetrahydrofolate [cytosol] + 0.000223 Thiamine diphosphate [cytosol] + 0.246506 L-Threonine [cytosol] + 0.055234 L-Tryptophan [cytosol] + 0.133993 L-Tyrosine [cytosol] + 5.5e-05 Undecaprenyl diphosphate [cytosol] + 0.140101 UTP [cytosol] + 0.411184 L-Valine [cytosol] + 0.000324 Zinc [cytosol] => 53.95 ADP [cytosol] + 53.95 H+ [cytosol] + 53.9459 Phosphate [cytosol] + 0.749831 Diphosphate [cytosol]

Biomass reaction E. coli biomass objective function (iJO1366) - core - with 53.95 GAM estimate: 0.000223 10-Formyltetrahydrofolate [cytosol] + 2.6e-05 [2Fe-2S] iron-sulfur cluster [cytosol] + 0.000223 2-Octaprenyl-6-hydroxyphenol [cytosol] + 0.00026 [4Fe-4S] iron-sulfur cluster [cytosol] + 0.513689 L-Alanine [cytosol] + 0.000223 S-Adenosyl-L-methionine [cytosol] + 0.295792 L-Arginine [cytosol] + 0.241055 L-Asparagine [cytosol] + 0.241055 L-Aspartate [cytosol] + 54.1248 ATP [cytosol] + 0.000122 Bis-molybdopterin guanine dinucleotide [cytosol] + 2e-06 Biotin [cytosol] + 0.005205 Calcium [cytosol] + 0.005205 Chloride [cytosol] + 0.000576 Coenzyme A [cytosol] + 2.5e-05 Co2+ [cytosol] + 0.133508 CTP [cytosol] + 0.000709 Copper [cytosol] + 0.09158 L-Cysteine [cytosol] + 0.026166 DATP [cytosol] + 0.027017 DCTP [cytosol] + 0.027017 DGTP [cytosol] + 0.026166 DTTP [cytosol] + 0.000223 Flavin adenine dinucleotide oxidized [cytosol] + 0.006715 Fe2+ [cytosol] + 0.007808 Iron (Fe3+) [cytosol] + 0.26316 L-Glutamine [cytosol] + 0.26316 L-Glutamate [cytosol] + 0.612638 Glycine [cytosol] + 0.215096 GTP [cytosol] + 48.6015 H2O [cytosol] + 0.094738 L-Histidine [cytosol] + 0.290529 L-Isoleucine [cytosol] + 0.195193 Potassium [cytosol] + 0.019456 KDO(2)-lipid IV(A) [extracellular space] + 0.450531 L-Leucine [cytosol] + 0.343161 L-Lysine [cytosol] + 0.153686 L-Methionine [cytosol] + 0.008675 Magnesium [cytosol] + 0.000223 5,10-Methylenetetrahydrofolate [cytosol] + 0.000691 Manganese [cytosol] + 7e-06 Molybdate [cytosol] + 0.013894 Two disacharide linked murein units, pentapeptide crosslinked tetrapeptide (A2pm->D-ala) (middle of chain) [periplasm] + 0.001831 Nicotinamide adenine dinucleotide [cytosol] + 0.000447 Nicotinamide adenine dinucleotide phosphate [cytosol] + 0.013013 Ammonium [cytosol] + 0.000323 Nickel [cytosol] + 0.017868 Phosphatidylethanolamine (dihexadecanoyl, n-C16:0) [cytosol] + 0.045946 Phosphatidylethanolamine (dihexadecanoyl, n-C16:0) [periplasm] + 0.054154 Phosphatidylethanolamine (dihexadec-9enoyl, n-C16:1) [cytosol] + 0.02106 Phosphatidylethanolamine (dihexadec-9enoyl, n-C16:1) [periplasm] + 0.185265 L-Phenylalanine [cytosol] + 0.000223 Protoheme [cytosol] + 0.221055 L-Proline [cytosol] + 0.000223 Pyridoxal 5'-phosphate [cytosol] + 0.000223 Riboflavin [cytosol] + 0.215792 L-Serine [cytosol] + 0.000223 Siroheme [cytosol] + 0.004338 Sulfate [cytosol] + 0.000223 5,6,7,8-Tetrahydrofolate [cytosol] + 0.000223 Thiamine diphosphate [cytosol] + 0.253687 L-Threonine [cytosol] + 0.056843 L-Tryptophan [cytosol] + 0.137896 L-Tyrosine [cytosol] + 5.5e-05 Undecaprenyl diphosphate [cytosol] + 0.144104 UTP [cytosol] + 0.423162 L-Valine [cytosol] + 0.000341 Zinc [cytosol] => 53.95 ADP [cytosol] + 53.95 H+ [cytosol] + 53.9457 Phosphate [cytosol] + 0.773903 Diphosphate [cytosol]